MNXR101060: L-Formylkynurenine hydrolase

Reaction: L-alanine (MNXM1105732) + H(+) (MNXM1) + N-formylanthranilate (MNXM2265) = N-formylkynurenine (MNXM727852) + H2O (WATER)
Mass and charge balanced.
Compounds:
- L-alanine (MNXM1105732; chebi:57972), C3H7NO2, charge 0, SMILES C[C@H]([NH3+])C(=O)[O-]
- H(+) (MNXM1; mnx:PROTON), H, charge 1, SMILES [H+]
- N-formylanthranilate (MNXM2265; chebi:18410), C8H6NO3, charge -1, SMILES O=CNC1=CC=CC=C1C(=O)[O-]
- N-formylkynurenine (MNXM727852; chebi:18377), C11H12N2O4, charge 0, SMILES NC(CC(=O)C1=CC=CC=C1NC=O)C(=O)O
- H2O (WATER; mnx:WATER), H2O, charge 0, SMILES [H]O[H]
EC numbers: 3.7.1.3 (kynureninase)

The same reaction in each source database:
- BiGG LFORKYNHYD (L-Formylkynurenine hydrolase): L-Alanine + H+ + N-Formylanthranilate = H2O H2O + L Formylkynurenine C11H12N2O4
